A human signalling or metabolic network element (an asterisk marks a variant)

## Definition
Gly -- ALAS2*

## Steps
1) The mutant ALAS2* fails to act on Gly (Glycine).

## Variants
* 212v1 (ALAS2*)  ALAS2 deficiency

## Metabolites
* Glycine (C00037)

## Genes
* ALAS2; 5'-aminolevulinate synthase 2 (GeneID 212)

Name of this network: ALAS2 deficiency in heme biosynthesis
KEGG network element N00609, Homo sapiens
Type: Variant

## Network maps
* Heme biosynthesis (nt06011)

## Diseases
* Porphyria (H01763)

## References
* Whatley SD et al. C-terminal deletions in the ALAS2 gene lead to gain of function and cause X-linked dominant protoporphyria without anemia or iron overload. Am J Hum Genet 83:408-14 (2008) doi:10.1016/j.ajhg.2008.08.003
